Organism: Homo sapiens
Source: DisGeNet, disease

Members (18):
AGO2, ATG2B, GSKIP, HDAC2, KMT2A, KMT2E, MECOM, NQO1, PRDX2, RAD21, SETBP1, SMARCD2, SMC1A, SMC3, SPI1, STAG2, TOP2B, VEGFA

Category: Myeloid Leukemia